Regulation by c-FLIP

Organism: Homo sapiens
Source: Reactome R-HSA-3371378; GO: regulation of extrinsic apoptotic signaling pathway via death domain receptors (GO:1902041)

c-FLIP proteins (CASP8 and FADD-like apoptosis regulators or c-FLICE inhibitory proteins) are death effector domain (DED)-containing proteins that are recruited to the death-inducing signaling complex (DISC) to regulate activation of caspases-8. Three out of 13 distinct spliced variants of c-FLIP had been found to be expressed at the protein level, the 26 kDa short form FLIP(S), the 24 kDa form FLIP(R), and the 55 kDa long form FLIP(L) (Irmler M et al. 1997; Shu HB et al. 1997; Srinivasula SM et al. 1997; Scaffidi C et al. 1999; Golks A et al. 2005; Haag C et al. 2011)
All c-FLIP proteins carry two DEDs at their N termini, which can bind FADD and procaspase-8. In addition to two DEDs, FLIP(L) contains a large (p20) and a small (p12) caspase-like domain without catalytic activity. FLIP(S) and FLIP(R) consist of two DEDs and a small C terminus. Depending on its level of expression FLIP(L) may function as an anti-apoptotic or pro-apoptotic factor, while FLIP(S) and FLIP(R) protect cells from apoptosis by blocking the processing of caspase-8 at the receptor level (Scaffidi C et al. 1999; Golks A et al. 2005; Toivonen HT et al. 2011; Fricker N et al. 2010).
References, PMID: 21235526, 9880531, 19416807, 9217161, 9208847, 20876774, 20696707, 9228018, 21324892, 15701649

Parent pathway: Ligand-dependent caspase activation

Steps in order:

Reaction 1: FLIP(L) and procaspase-8 form heterodimer in TRAIL signaling
Inputs: TNFSF10:TNFRSF10A,B:FADD:CASP8(1-479) [plasma membrane] + CFLAR(1-480) [cytosol]
Outputs: TNFSF10:TNFRSF10A,B:FADD:CASP8(1-479):CFLAR [plasma membrane]
Pro-caspase-8 and FLIP(L) are recruited to the DISC. Following recruitment to the DISC, FLIP-L forms a heterodimer with caspase-8 through both death effector domain (DED) and caspase-like domain (CLD). In addition, FLIP(L) can also regulate signaling via interaction with the DED of FADD. The regulatory function of FLIP(L) has been found to differ depending on its expression levels. FLIP(L) was shown to inhibit death receptor (DR)-mediated apoptosis only when expressed at high levels, while low cell levels of FLIP(L) enhanced DR signaling to apoptosis (Sharp DA et al. 2005; Siegmund D et al. 2002; Boatright KM et al. 2004; Okano H et al. 2003; Yerbes R et al. 2011). The expression levels of c-FLIP proteins were shown to be regulated by NFkappaB signaling pathway (Micheau O et a. 2001; Kreuz S et al 2001).
Where:
  TNFSF10:TNFRSF10A,B:FADD:CASP8(1-479) = complex of TNFSF10:TNFRSF10A,B:FADD, CASP8(1-479)
  TNFSF10:TNFRSF10A,B:FADD = complex of TNFSF10:TNFRSF10A,B Trimer, 2 FADD
  TNFSF10:TNFRSF10A,B Trimer = complex of 3 TRAIL:DR4,5
  TRAIL:DR4,5 = complex of DR4,DR5, TNFSF10
  DR4,DR5 = any of TNFRSF10A, TNFRSF10B
  TNFSF10:TNFRSF10A,B:FADD:CASP8(1-479):CFLAR = complex of CFLAR(1-480), TNFSF10:TNFRSF10A,B:FADD, CASP8(1-479)
References, PMID: 15760909, 11463813, 12861043, 20951169, 11384965, 9880531, 11359904, 15209560, 12520089
Follows, from another pathway: TRAIL:TRAIL Receptor Trimer:FADD complex binds procaspase-8 (in TRAIL signaling)
Next: step 4

Reaction 2: FLIP(L) and procaspase-8 form heterodimer in TNF signaling
Inputs: CFLAR(1-480) + TRADD:TRAF2:RIPK1:FADD + CASP8(1-479)
Outputs: TRADD:TRAF2:RIP1:FADD:procaspase-8:FLIP(L)
Takes place in: cytosol
Inhibitors (-): K63polyUb-CFLAR(1-480)
Following recruitment to the death-inducing signaling complex (DISC) and called complex II in the TNFR1 signalling pathway, cellular FLICE-like inhibitory protein (cFLIP) forms a heterodimer with procaspase-8. The presence of cFLIP in complex II determines if and how cells die. cFLIP is encoded by the CFLAR gene and is expressed in two major isoforms cFLIP long (FLIP(L)) and cFLIP short (FLIP(S)). While both FLIP(L) and FLIP(S) form heterodimers with procaspase-8, they differentially control caspase-8 activation. FLIP(L) interacts with procaspase-8 through both death effector domain (DED) and caspase-like domain (CLD). The procaspase-8 catalytic domain prefers heterodimerization with the CLD of FLIP(L) over homodimerization with catalytic domains of other procaspase-8 molecules (Boatright KM et al. 2004; Yu JW et al. 2009). Heterodimerization to FLIP(L) rearranges the catalytic site of procaspase-8, producing a conformation that renders the heterodimer highly active even in the absence of proteolytic processing of either caspase-8 or cFLIPL (Micheau O et al. 2002; Yu JW et al. 2009; reviewed in Tummers B & Green DR 2017). In addition, FLIP(L) can also regulate TNFR1 signaling via interaction with the DED of FADD (Majkut J et al. 2014). However, other studies showed that FLIP(L) is only weakly able to bind FADD (Hughes MA et al. 2016; Fu TM et al. 2016; Schleich K et al. 2016). The regulatory function of FLIP(L) has been found to differ depending on its expression levels. FLIP(L) was shown to inhibit death receptor (DR)-mediated apoptosis only when expressed at high levels, while low cell levels of FLIP(L) enhanced DR signaling to apoptosis (Boatright KM et al. 2004; Okano H et al. 2003; Yerbes R et al. 2011; Hughes MA et al. 2016). The FLIP(S) protein lacks CLD and contains only two tandem DEDs and a short C-terminal tail. FLIP(S) blocks DISC-dependent procaspase-8 activation. The expression levels of cFLIP proteins were shown to be regulated by NFkappaB signaling pathway (Micheau O et a. 2001; Kreuz S et al 2001).
Where:
  TRADD:TRAF2:RIPK1:FADD = complex of TRAF2:TRADD:RIPK1, 2 FADD
  TRAF2:TRADD:RIPK1 = complex of 3 TRAF2, RIPK1, 3 TRADD
  TRADD:TRAF2:RIP1:FADD:procaspase-8:FLIP(L) = complex of CFLAR(1-480), TRADD:TRAF2:RIPK1:FADD, CASP8(1-479)
  K63polyUb-CFLAR(1-480): with ubiquitinylated lysine at 460, ubiquitinylated lysine at 462, ubiquitinylated lysine at 473, ubiquitinylated lysine at 474
References, PMID: 18838202, 11463813, 12887920, 12861043, 20951169, 20218968, 11359904, 28462525, 26990987, 12620240, 18256533, 26494467, 27746017, 19416807, 15209560, 24577104
Follows, from another pathway: TRADD:TRAF2:RIP1 binds FADD (in TNFR1-induced proapoptotic signaling)
Next: step 4
Leads on, in another pathway, to: Caspase-8 and FLIP(L) processing at TNFR signaling complex (in Regulation of TNFR1 signaling)

Reaction 3: FLIP(L) and procaspase-8 form heterodimer in FasL/CD95 signaling
Inputs: CFLAR(1-480) [cytosol] + FASL:FAS trimer:FADD:CASP8(1-479) [plasma membrane]
Outputs: FASL:FAS Receptor Trimer:FADD:pro-Caspase-8:FLIP(L) [plasma membrane]
Pro-caspase-8 and FLIP(L) are recruited to FAS/CD95 receptor complex where FLIP(L) forms a heterodimer with caspase-8 through both death effector domain (DED) and caspase-like domain (CLD). In addition, FLIP(L) can also regulate signaling via interaction with the DED of FADD. The regulatory function of FLIP(L) has been found to differ depending on its expression levels. FLIP(L) was shown to inhibit death receptor (DR)-mediated apoptosis only when expressed at high levels, while low cell levels of FLIP-L enhanced DR signaling to apoptosis (Chang DW et al. 2002; Fricker N et al. 2010; Toivonen HT et al. 2011; Boatright KM et al. 2004; Okano H et al. 2003). The expression levels of c-FLIP proteins were shown to be regulated by NFkappaB signaling pathway (Micheau O et a. 2001; Kreuz S et al 2001).
Where:
  FASL:FAS trimer:FADD:CASP8(1-479) = complex of FASL:FAS Receptor Trimer:FADD, CASP8(1-479)
  FASL:FAS Receptor Trimer:FADD = complex of FASL:FAS Receptor Trimer, 2 FADD
  FASL:FAS Receptor Trimer = complex of 3 FASL:FAS Receptor monomer
  FASL:FAS Receptor monomer = complex of FASLG(1-281), FAS
  FASL:FAS Receptor Trimer:FADD:pro-Caspase-8:FLIP(L) = complex of FASL:FAS Receptor Trimer:FADD, CFLAR(1-480), CASP8(1-479)
References, PMID: 11463813, 12861043, 15289496, 11384965, 11359904, 20696707, 15209560, 21324892, 12215447, 12110583
Follows, from another pathway: FASL:FAS Receptor Trimer:FADD complex binds pro-Caspase-8 (in FasL/ CD95L signaling)
Next: step 4

Reaction 4: Caspase-8 and FLIP(L) processing at DISC
Inputs: DISC:procaspase-8:FLIP(L) [plasma membrane]
Outputs: CFLAR(377-480) [cytosol] + DISC:p43/p41CASP8:p43 FLIP(L) [plasma membrane]
Catalyst: active caspase-8 [cytosol], cysteine-type endopeptidase activity (active unit: Caspase-8 dimer) (EC 3.4.22.-)
In the presence of FLIP(L), both caspase-8 and FLIP(L) are recruited and partially processed at the death-inducing signaling complex (DISC). The partially processed proteins stay bound to the DISC.
The long cellular FLIP (FLIP(L) or c-FLIPL) has two death effector domains (DED) and a caspase-like domain that lacks catalytic activity due to absence of a cysteine residue. Processing of FLIP(L) occurs at the DISC and depends on caspase-8 activity (zymogen and mature form). Upon activation FLIP(L) is cleaved to generate N-terminal FLIP(p43) and C-terminal FLIP(p12)(Irmler M et al. 1997; Jong WY et al. 2009). Processed FLIP(L) can enhance the proteolytic activity of procaspase-8 (Chang DW et al. 2002; Jong WY et al. 2009; Pop C et al. 2011). However, the increased FLIP(L) protein levels in cells have been found to limit caspase-8 activity and inhibit apoptotic signaling pathway,
Where:
  DISC:procaspase-8:FLIP(L) = complex of DISC:procaspase-8, CFLAR(1-480)
  DISC:procaspase-8 = complex of DISC, CASP8(1-479)
  DISC = any of FASL:FAS Receptor Trimer:FADD, TRADD:TRAF2:RIPK1:FADD, TNFSF10:TNFRSF10A,B:FADD
  DISC:p43/p41CASP8:p43 FLIP(L) = complex of CASP8(1-374), DISC, CFLAR(1-376)
  active caspase-8 = complex of 2 Caspase-8 dimer
  Caspase-8 dimer = complex of CASP8(385-479), CASP8(217-374)
References, PMID: 15024054, 19278658, 21235526, 10837247, 19416807, 9217161, 20696707, 12110583

Participating genes (11): CASP8, CFLAR, FADD, FAS, FASLG, RIPK1, TNFRSF10A, TNFRSF10B, TNFSF10, TRADD, TRAF2